Text mining of the figure suggests these Homo sapiens genes: SIRT1, SIRT6, OGT

Caption: As glucose enters the glycolytic pathway, a minor portion is branched to hexosamine biosynthetic pathway to produce GlcNAc which can be used as substrate for histone GlcNAcylation by OGT. Flux through glycolysis determines the NAD+/NADH ratio which is important for the activities of sirtuin histone deacetylases. Several TCA cycle intermediate can be exported out of mitochondria including citrate and αKG. Cytosolic citrate is converted to acetyl-CoA which is used as a donor for HAT-mediated histone acetylation. αKG is used as co-factors for histone and DNA demethylation reactions by JHDM and TET, respectively. The substrate for HMT and DNMT is SAM which is synthesized from essential amino acid methionine. Finally, a low ATP/AMP ratio can activate AMPK, a kinase that phosphorylates histones.
Paper: Metabolic regulation of epigenetics. Chao Lu, et al. Cell Metab. ;16(1):9-17. PMC3392647, Figure 3
Pathway figure: Metabolic regulation of epigenetics
